Fluoren-9-one + Oxygen + 2 NADH <=> 3,4-Dihydroxy-3,4-dihydro-9-fluorenone + 2 NAD+
KEGG reaction R05435

## Equation
Fluoren-9-one + Oxygen + 2 NADH <=> 3,4-Dihydroxy-3,4-dihydro-9-fluorenone + 2 NAD+

## Compounds
* NAD+ (C00003, C21H28N7O14P2)
* NADH (C00004, C21H29N7O14P2)
* Oxygen (C00007, O2)
* Fluoren-9-one (C06712, C13H8O)
* 3,4-Dihydroxy-3,4-dihydro-9-fluorenone (C07722, C13H10O3)

## Substrate-product pairs
* NAD+ / NADH (RC00001)
* Fluoren-9-one / 3,4-Dihydroxy-3,4-dihydro-9-fluorenone (RC00098)

## Pathways
* Polycyclic aromatic hydrocarbon degradation (map00624)
* Microbial metabolism in diverse environments (map01120)

## Enzymes
* (EC 1.14.12.-)

## Comment
* 9-fluorenone dioxygenase
* NADPH (see R05436)
